hsa-miR-423-5p
Homo sapiens, miRTarBase

Content: experimentally tested microRNA to target interactions; genes are those of the organism named

Repressed targets with strong evidence (11):
- CACNA2D2 (calcium voltage-gated channel auxiliary subunit alpha2delta 2): Luciferase reporter assay, qRT-PCR, Immunofluorescence; PMID 37047559
- CASC9 (cancer susceptibility 9): Luciferase reporter assay, Western blotting, Immunofluorescence, qRT-PCR, In situ hybridization; PMID 32021442
- FAM3A (FAM3 metabolism regulating signaling molecule A): Luciferase reporter assay, qRT-PCR, Western blot (site GCCCCUCA); PMID 28411267
- MTM1 (myotubularin 1): Luciferase reporter assay, Western blotting, qRT-PCR, RNA pull down assay (site UCAAUGGUGUUGGCUUCCCCUCC); PMID 35177076
- PGM5-AS1 (PGM5 antisense RNA 1): Luciferase reporter assay, Western blotting, qRT-PCR, Immunoprecipitaion (IP), In situ hybridization (site UGUCCGAAUUAUGUAUUGCCCCUCC); PMID 38902704
- PLCB1 (phospholipase C beta 1): CLASH, luciferasereporterassay, westernblotting, qrt-pcr, microarray (site UUGUUUCUUCUAACUGCCCCUCA); PMID 31934130
- SLIT2 (slit guidance ligand 2): Luciferase reporter assay, Western blotting, qRT-PCR, Immunoprecipitaion (IP), In situ hybridization (site GUACAGAAAGAAGUGGCCCCUCU); PMID 38902704
- SOX12 (SRY-box transcription factor 12): PAR-CLIP, luciferasereporterassay, westernblotting, qrt-pcr; PMID 32021442
- SRF (serum response factor): Luciferase reporter assay, Western blotting, qRT-PCR, ELISA (site AAGAGCCCUGGCUCU--GCCCCUCA... ); PMID 38790235
- TFF1 (trefoil factor 1): Luciferase reporter assay, qRT-PCR, Western blot (site UUAGUCCCAGAGCUCGGCUGCCACCUCC, UUAGAGCGAGAGGAAGTAAGGGAGGAGC); PMID 24486742
- TNIP2 (TNFAIP3 interacting protein 2): Western blotting, qRT-PCR (site GGUGCUGGUGUGCCAGCCCCUCC); PMID 32606763

Weak evidence from CLASH, PMID 23622248 (167):
MRPL34 DDX21 DAG1 NFKB2 PSMD6 LRCH4 MYG1 ZNF655 GTPBP1 ARHGDIA SLC6A6 NUTM1 ULK1 H1-2 ERRFI1 PPIA SNX8 H2BC21 NOLC1 GPAT4 MIER2 GTF2F1 VAC14 MT-ATP6 ATP6V1E1
ACTG1 PMPCA H1-4 STRIP2 PGAM4 CEACAM6 NHERF1 ABCC5 YWHAZ GGA3 PTMA PNRC1 CCNF LMNB2 RC3H1 NECAP1 GLUL PCBP1 GNG12 PABPC1 SLC7A2 FAM110B HNRNPUL1 USP6 KIF1A
RPS9 COPZ1 DLX5 SRSF11 ATP2B4 AAR2 NDRG1 MKNK2 ZFP36L1 FAAH CSTB TUBB DRAP1 KCTD2 MED28 SACK1H RNF139 PKM HOXA7 PA2G4 RGPD2 AKAP13 MFGE8 MYBL2 PRMT2IP
CLSTN1 ARL6IP1 GDF11 UBE2L3 CLSPN TPGS2 TRIM28 NSD1 DDX24 TSLIG3A SAR1B MTCH2 EPN1 SRM MYC REPS1 AP3M1 NME2 DDX54 ENTREP3 PAK1 YARS1 COQ6 KCTD15 SELENON
SF3B3 SRP54 TLNRD1 NMD3 MT-ND5 UBE2D3 RPS15A BCLAF1 DIP2A RPS2 GAPDH ATN1 CHD8 FHOD1 WBP2 NOS1AP EPB41 TEX2 FKBP4 HES4 RTL8C ATP5F1B TDRKH MICALL1 ARPC1A
PTTG1 ARHGAP32 RPS10 SLC48A1 BCCIP CDKN2A CCND2 NPLOC4 TSPYL6 SQSTM1 CD81 TMUB1 CSDE1 PRPF38B RPL18A CEBPB TIMP3 RPL10 NEDD4L RABAC1 PPIAL4G MT-CO1 NDE1 H2BC12 PDPK1
PAX2 ZBTB34 PRRC2A IGDCC4 COPS7A RPL23A POLR3H ZYX SALL1 RUNX1 MTMR3 EPM2AIP1 PPARGC1B RCE1 HIPK2 CCNI H2BC18

Weak evidence from HITS-CLIP, PMID 19536157 (5):
- RRM2 (ribonucleotide reductase regulatory subunit M2)
- GRID1 (glutamate ionotropic receptor delta type subunit 1)
- CCDC106 (coiled-coil domain containing 106)
- TMEM11 (transmembrane protein 11)
- AJAP1 (adherens junctions associated protein 1)

Weak evidence from HITS-CLIP, PMID 23313552 (4):
SLC2A5 ARID5B ITPRIPL2 MTA1

Weak evidence from HITS-CLIP, PMID 23824327 (5):
ALDOC, ARK2C, MLN, NCS1, NFASC

Weak evidence from HITS-CLIP, PMID 24906430 (1):
CDK15

Weak evidence from HITS-CLIP, PMID 27418678 (2):
KIF3B, REEP3

Weak evidence from PAR-CLIP, PMID 20371350 (5):
BAK1, MMP17, NF2, NFIX, PLAGL2

Weak evidence from PAR-CLIP, PMID 21572407 (2):
- TSPYL1 (TSPY like 1)
- RAD18 (RAD18 E3 ubiquitin protein ligase)

Weak evidence from PAR-CLIP, PMID 22100165 (2):
TPST2 PCP4L1

Weak evidence from PAR-CLIP, PMID 22291592 (4):
ADAMTS14, CREB1, STAT5B, TAGLN

Weak evidence from PAR-CLIP, PMID 23446348 (4):
- CALM3 (calmodulin 3)
- CBX6 (chromobox 6)
- MCM7 (minichromosome maintenance complex component 7)
- TMBIM6 (transmembrane BAX inhibitor motif containing 6)

Weak evidence from PAR-CLIP, PMID 23592263 (80):
ABL1, ADISSP, AK2, ANKRD13B, ANKRD42, ARHGEF2, ARL8A, ARRB2, ASCL2, ASPH, ATG9A, B4GALNT4, BANP, BARHL1, BICDL1, BRSK1, C10orf55, C3orf36, CAPN15, CASZ1, CHTF8, CLCN7, CTDNEP1, E2F3, EFHD2,
EIF1, EVI5L, GJB1, GPRIN1, HLA-DOA, ILRUN, KCNK3, KLHL38, KMT5A, LASP1, LIMS2, MAP3K9, MCRIP1, MDM4, MEX3A, MINK1, MNT, MSANTD3, MTRF1L, MUL1, NANOS1, NAV1, NID1, NKX6-2, OLR1,
PDP2, PFKFB3, PLXND1, PNMA8B, PPP1R11, PSMD11, RIN3, RPS6KA4, SEPTIN8, SHMT1, SLITRK5, SP1, SPNS1, SPRY4, STRN4, SYNGR1, SYNGR2, TAB2, TACR3, TLR5, U2AF2, UBFD1, UNK, URM1, UST,
WFIKKN2, WIPF2, YWHAE, ZBTB46, ZMAT5

Weak evidence from PAR-CLIP, PMID 24398324 (5):
- MAPK8IP3 (mitogen-activated protein kinase 8 interacting protein 3)
- RBPJL (recombination signal binding protein for immunoglobulin kappa J region like)
- SLC5A6 (solute carrier family 5 member 6)
- SPATA2 (spermatogenesis associated 2)
- TXNIP (thioredoxin interacting protein)

Weak evidence from PAR-CLIP, PMID 26701625 (45):
- ADIRF (adipogenesis regulatory factor)
- AHDC1 (AT-hook DNA binding motif containing 1)
- ANKRD52 (ankyrin repeat domain 52)
- AP2S1 (adaptor related protein complex 2 subunit sigma 1)
- APEX1 (apurinic/apyrimidinic endodeoxyribonuclease 1)
- APOBEC3C (apolipoprotein B mRNA editing enzyme catalytic subunit 3C)
- C22orf39 (chromosome 22 open reading frame 39)
- CBX8 (chromobox 8)
- EN1 (engrailed homeobox 1)
- FOXK1 (forkhead box K1)
- HDGF (heparin binding growth factor)
- KMT2A (lysine methyltransferase 2A)
- KMT2B (lysine methyltransferase 2B)
- LARP1 (La ribonucleoprotein 1, translational regulator)
- MCM5 (minichromosome maintenance complex component 5)
- MLF2 (myeloid leukemia factor 2)
- NACC1 (nucleus accumbens associated 1)
- NCEH1 (neutral cholesterol ester hydrolase 1)
- NECTIN1 (nectin cell adhesion molecule 1)
- NIBAN2 (niban apoptosis regulator 2)
- NPTXR (neuronal pentraxin receptor)
- PBX2 (PBX homeobox 2)
- PEA15 (proliferation and apoptosis adaptor protein 15)
- PGAM1 (phosphoglycerate mutase 1)
- PHACTR4 (phosphatase and actin regulator 4)
- POLL (DNA polymerase lambda)
- PPIB (peptidylprolyl isomerase B)
- PRRC2B (proline rich coiled-coil 2B)
- RNF187 (ring finger protein 187)
- RPL7L1 (ribosomal protein L7 like 1)
- SBK1 (SH3 domain binding kinase 1)
- SCAMP2 (secretory carrier membrane protein 2)
- SEC22C (SEC22 homolog C, vesicle trafficking protein)
- SEPTIN9 (septin 9)
- SHANK3 (SH3 and multiple ankyrin repeat domains 3)
- SLC39A11 (solute carrier family 39 member 11)
- SPEF1 (sperm flagellar and cilia associated 1)
- TMEM127 (transmembrane protein 127)
- TRAF7 (TNF receptor associated factor 7)
- TRIM41 (tripartite motif containing 41)
- TTLL12 (tubulin tyrosine ligase like 12)
- WASF2 (WASP family member 2)
- WDR45B (WD repeat domain 45B)
- ZNF609 (zinc finger protein 609)
- ZNF787 (zinc finger protein 787)

Weak evidence from PAR-CLIP, PMID 27292025 (8):
TMEM184B GDE1 EIF5AL1 RPS6KL1 KDM6B MIDN ZNF805 STIM1
